Text mining of the figure suggests these Homo sapiens genes: ABCA1, DHODH, GPX4, BAX, BCL2

Caption: The mevalonate pathway supports mitochondrial function by providing ubiquinone and heme A that support the electron transport chain and geranylgeranyl pyrophosphate (GGPP) for GTPases that promote survival. Cancers that have lost p53 function (p53 LOF) depend on the mevalonate pathway to support pyrimidine synthesis through the ubiquinone-reducing, dihydroorotate (DHO) dehydrogenase (DHODH) enzyme. Statins induce the production of reactive oxygen species. A MEK-NRF2-mediated compensatory increase of the cystine/glutamate antiporter, xCT, provides resistance to oxidation by supporting glutathione synthesis, which can be prevented by combining statins with the clinical MEK inhibitor, selumetinib. Furthering oxidative phosphorylation (Ox Phos) dysfunction with Ox Phos inhibitors synergize with statins to induce cell death. GPX4 and FSP1 depend on mevalonate pathway outputs to prevent lipid peroxidation and sensitization to ferroptosis. Inhibition of protein geranylgeranylation in blood cancers (via statins or GGTIs) results in the increase of p53-upregulated modulator of apoptosis (PUMA) in a p53 independent manner. Statin-induced PUMA sensitizes to the clinical BCL-2 inhibitor, venetoclax (Veneto), by disrupting anti-apoptotic interactions of BCL-2 as well as MCL-1 Release of the BH3 activator, BIM, induces mitochondrial outer membrane permeability (MOMP) resulting in cytochrome c (Cyto C) release and blood cancer apoptosis.
Paper: Targeting the Mevalonate Pathway in Cancer. Dennis Juarez, et al. Trends Cancer. ;7(6):525-540. PMC8137523, F6
Pathway figure: Rational combinations enhancing the effects of statins at the mitochondria
